A compound

## Properties
* Formula: C22H28N2O2
* Exact mass: 352.2151
* Mol weight: 352.47

## Classification
* Pesticides > Pesticides > Insect growth regulators > Moulting hormone agonists

The compound described above: Tebufenozide
KEGG compound C18526

## Cross-references
* CAS: 112410-23-8
* PubChem: 124489200
* ChEBI: 38452
